Organism: Staphylococcus aureus (strain COL)

Member: UTP--glucose-1-phosphate uridylyltransferase, gene gtaB (SACOL2508), UniProt Q5HD54, EC 2.7.7.9
  alpha-D-glucose 1-phosphate + UTP + H(+) = UDP-alpha-D-glucose + diphosphate [RHEA:19889]
  Function: Catalyzes the formation of UDP-glucose from glucose-1-phosphate and UTP. This is an intermediate step in the biosynthesis of diglucosyl-diacylglycerol (Glc2-DAG), i.e. the predominant glycolipid found in the S.aureus membrane, which is also used as a membrane anchor for lipoteichoic acid (LTA) (By similarity).
Member: Phosphoglucomutase, gene pgcA (SACOL2501), UniProt Q5HD61, EC 5.4.2.2
  alpha-D-glucose 1-phosphate = alpha-D-glucose 6-phosphate [RHEA:23536]
  Cofactors: Mg(2+)
Member: Processive diacylglycerol beta-glucosyltransferase, gene ugtP (SACOL1022), UniProt Q5HH69, EC 2.4.1.315
  a 1,2-diacyl-3-O-(beta-D-glucopyranosyl)-sn-glycerol + UDP-alpha-D-glucose = a 1,2-diacyl-3-O-(beta-D-Glc-(1->6)-beta-D-Glc)-sn-glycerol + UDP + H(+) [RHEA:39031] PMID:10848996
  a 1,2-diacyl-sn-glycerol + UDP-alpha-D-glucose = a 1,2-diacyl-3-O-(beta-D-glucopyranosyl)-sn-glycerol + UDP + H(+) [RHEA:17285] PMID:10848996
  Location: Cell membrane
  Evidence for the pathway: by sequence model

Pathway: diglucosyl-diacylglycerol biosynthesis (glycolipid metabolism) in Staphylococcus aureus (strain COL).
